Reaction: a [prolipoprotein]-S-1,2-diacyl-sn-glyceryl-L-cysteine + 2 H(+) + sn-glycerol 1-phosphate = phosphatidylglycerol 12:0 + a [prolipoprotein]-L-cysteine
Mass and charge balanced.

The same reaction in each source database:
- MetaCyc: a [prolipoprotein]-L-cysteine + a phosphatidylglycerol => a [prolipoprotein]-S-1,2-diacyl-sn-glyceryl-L-cysteine + sn-glycerol 1-phosphate + H+

Names: phosphatidylglycerol--prolipoprotein diacylglyceryl transferase
EC numbers: 2.5.1.145 (phosphatidylglycerol--prolipoprotein diacylglyceryl transferase)
Source identifiers: MetaCyc RXN0-20
MetaNetX MNXR123127
